MNXR151142: 2,6-dioxo-6-phenylhexa-3-enoate hydrolase

Reaction: (2E)-2-hydroxypenta-2,4-dienoate (MNXM1107795) + H(+) (MNXM1) + benzoate (MNXM217) = 2-hydroxy-6-oxo-6-phenylhexa-2,4-dienoate (MNXM727620) + H2O (WATER)
Mass and charge balanced.
EC numbers: 3.7.1.8 (2,6-dioxo-6-phenylhexa-3-enoate hydrolase)

The same reaction in each source database:
- SABIO-RK 2512: H2O + 2-Hydroxy-6-oxo-6-phenylhexa-2,4-dienoate = Benzoate + 2-Hydroxy-2,4-pentadienoate
